iECS88_1305: Nucleotide Salvage Pathway
Organism: Escherichia coli S88
140 reactions and 77 genes.

- 2',3'-Cyclic UMP + H2O -> 3 UMP + H+ in the periplasm. 2',3'-cyclic-nucleotide phosphodiesterase (UMP) (periplasm) (EC 3.1.4.16), encoded by cpdB.
- 3 UMP + H2O -> Phosphate + Uridine in the periplasm. 3'-nucleotidase (UMP) (periplasm) (EC 3.1.3.6), encoded by cpdB.
- 2',3'-Cyclic CMP + H2O -> 3 CMP + H+ in the periplasm. 2',3'-cyclic-nucleotide phosphodiesterase (CMP) (periplasm) (EC 3.1.4.16), encoded by cpdB.
- 3 CMP + H2O -> Cytidine + Phosphate in the periplasm. 3'-nucleotidase (CMP) (periplasm) (EC 3.1.3.6), encoded by cpdB.
- 2',3'-Cyclic AMP + H2O -> 3 AMP + H+ in the periplasm. 2',3'-cyclic-nucleotide phosphodiesterase (AMP) (periplasm) (EC 3.1.4.16), encoded by cpdB.
- 3 AMP + H2O -> Adenosine + Phosphate in the periplasm. 3'-nucleotidase (AMP) (periplasm) (EC 3.1.3.6), encoded by cpdB.
- 2',3'-Cyclic GMP + H2O -> Guanosine 3 phosphate + H+ in the periplasm. 2',3'-cyclic-nucleotide phosphodiesterase (GMP) (periplasm) (EC 3.1.4.16), encoded by cpdB.
- Guanosine 3 phosphate + H2O -> Guanosine + Phosphate in the periplasm. 3'-nucleotidase (GMP) (periplasm) (EC 3.1.3.6), encoded by cpdB.
- AMP + ATP <-> 2 ADP in the cytosol. Adenylate kinase (EC 2.7.4.3), encoded by adk.
- AMP + GTP <-> ADP + GDP in the cytosol. Adentylate kinase (GTP) (EC 2.7.4.10, 2.7.4.4), encoded by adk.
- ATP -> CAMP + Diphosphate in the cytosol. Adenylate cyclase (EC 4.6.1.1), encoded by cyaA.
- CAMP + H2O -> AMP + H+ in the cytosol. 3',5'-cyclic-nucleotide phosphodiesterase (EC 3.1.4.53, 3.1.4.17), encoded by dos.
- ADPribose + H2O -> AMP + 2 H+ + Alpha-D-Ribose 5-phosphate in the cytosol. ADPribose diphosphatase (EC 3.6.1.13), encoded by nudE or nudF.
- AMP + H2O -> Adenine + Alpha-D-Ribose 5-phosphate in the cytosol. AMP nucleosidase (EC 3.2.2.4), encoded by amn.
- Adenine + H2O + H+ -> Hypoxanthine + Ammonium in the cytosol. Adenine deaminase (EC 3.5.4.2), encoded by ade.
- H2O + Hypoxanthine + Nicotinamide adenine dinucleotide -> H+ + Nicotinamide adenine dinucleotide - reduced + Xanthine in the cytosol. Hypoxanthine dehydrogenase (EC 1.17.1.4), encoded by xdhA and xdhB and xdhC.
- Phosphate + Xanthosine <-> Alpha-D-Ribose 1-phosphate + Xanthine in the cytosol. Purine-nucleoside phosphorylase (Xanthosine) (EC 2.4.2.1, 2.4.2.-), encoded by xapA.
- Adenosine + Phosphate <-> Adenine + Alpha-D-Ribose 1-phosphate in the cytosol. Purine-nucleoside phosphorylase (Adenosine) (EC 2.4.2.1), encoded by deoD.
- Adenine + 5-Phospho-alpha-D-ribose 1-diphosphate -> AMP + Diphosphate in the cytosol. Adenine phosphoribosyltransferase (EC 2.4.2.8, 2.4.2.7), encoded by apt.
- Deoxyadenosine + Phosphate <-> 2-Deoxy-D-ribose 1-phosphate + Adenine in the cytosol. Purine-nucleoside phosphorylase (Deoxyadenosine) (EC 2.4.2.1), encoded by deoD.
- Deoxyuridine + Phosphate <-> 2-Deoxy-D-ribose 1-phosphate + Uracil in the cytosol. Deoxyuridine phosphorylase (EC 2.4.2.3, 2.4.2.1, 2.4.2.4, 2.4.2.2), encoded by deoA or deoD.
- Deoxyguanosine + Phosphate <-> 2-Deoxy-D-ribose 1-phosphate + Guanine in the cytosol. Purine-nucleoside phosphorylase (Deoxyguanosine) (EC 2.4.2.1, 2.4.2.4), encoded by xapA or deoD.
- Deoxyinosine + Phosphate <-> 2-Deoxy-D-ribose 1-phosphate + Hypoxanthine in the cytosol. Purine-nucleoside phosphorylase (Deoxyinosine) (EC 2.4.2.1, 2.4.2.4), encoded by xapA or deoD.
- Phosphate + Thymidine <-> 2-Deoxy-D-ribose 1-phosphate + Thymine in the cytosol. Thymidine phosphorylase (EC 2.4.2.4, 2.4.2.2), encoded by deoA.
- Hypoxanthine + 5-Phospho-alpha-D-ribose 1-diphosphate -> IMP + Diphosphate in the cytosol. Hypoxanthine phosphoribosyltransferase (Hypoxanthine) (EC 2.4.2.8), encoded by gpt or hpt.
- H2O + IMP -> Inosine + Phosphate in the cytosol. 5'-nucleotidase (IMP) (EC 3.1.3.5, 3.1.3.99), encoded by surE.
- H2O + Inosine -> Hypoxanthine + D-Ribose in the cytosol. Inosine hydrolase (EC 3.2.2.8, 3.2.2.2, 3.2.2.1), encoded by rihC.
- Inosine + Phosphate <-> Hypoxanthine + Alpha-D-Ribose 1-phosphate in the cytosol. Purine-nucleoside phosphorylase (Inosine) (EC 2.4.2.15, 2.4.2.1), encoded by xapA or deoD.
- Guanosine + Phosphate <-> Guanine + Alpha-D-Ribose 1-phosphate in the cytosol. Purine-nucleoside phosphorylase (Guanosine) (EC 2.4.2.15, 2.4.2.1), encoded by xapA or deoD.
- Guanine + H2O + H+ -> Ammonium + Xanthine in the cytosol. Guanine deaminase (EC 3.5.4.3), encoded by guaD.
- H2O + Nicotinamide adenine dinucleotide + Xanthine -> H+ + Nicotinamide adenine dinucleotide - reduced + Urate in the cytosol. Xanthine dehydrogenase (EC 1.17.1.4), encoded by xdhA and xdhB and xdhC.
- 5-Phospho-alpha-D-ribose 1-diphosphate + Xanthine -> Diphosphate + Xanthosine 5'-phosphate in the cytosol. Xanthine phosphoribosyltransferase (EC 2.4.2.8, 2.4.2.22), encoded by gpt.
- H2O + Xanthosine 5'-phosphate -> Phosphate + Xanthosine in the cytosol. 5'-nucleotidase (XMP) (EC 3.1.3.5), encoded by surE.
- H2O + Xanthosine -> D-Ribose + Xanthine in the cytosol. Xanthosine hydrolase (EC 3.2.2.1), encoded by rihC.
- Guanine + 5-Phospho-alpha-D-ribose 1-diphosphate -> GMP + Diphosphate in the cytosol. Guanine phosphoribosyltransferase (EC 2.4.2.8, 2.4.2.7, 2.4.2.22), encoded by gpt or hpt.
- ATP + GMP <-> ADP + GDP in the cytosol. Guanylate kinase (GMP:ATP) (EC 2.7.4.8), encoded by gmk.
- GMP + H2O -> Guanosine + Phosphate in the cytosol. 5'-nucleotidase (GMP) (EC 3.1.3.5), encoded by surE.
- ATP + Guanosine -> ADP + GMP + H+ in the cytosol. Guanosine kinase (EC 2.7.1.73), encoded by gsk.
- Phosphate + Uridine <-> Alpha-D-Ribose 1-phosphate + Uracil in the cytosol. Pyrimidine-nucleoside phosphorylase (uracil) (EC 2.4.2.3, 2.4.2.2), encoded by udp.
- 5,6-dihydrouracil + Nicotinamide adenine dinucleotide <-> H+ + Nicotinamide adenine dinucleotide - reduced + Uracil in the cytosol. Dihydrouracil dehydrogenase (NAD) (EC 1.3.1.1), encoded by yeiA and yeiT.
- H+ + Nicotinamide adenine dinucleotide - reduced + O2 + Uracil -> Nicotinamide adenine dinucleotide + Ureidoacrylate peracid in the cytosol. Pyrimidine oxygenase, encoded by rutA and rutF.
- H2O + Ureidoacrylate peracid -> Carbamate + H+ + Peroxyaminoacrylate in the cytosol. Peroxyureidoacrylate hydrolase (EC 3.5.1.110), encoded by rutB.
- Carbamate + 2 H+ -> CO2 + Ammonium in the cytosol. Carbamate deaminase (EC 4.2.1.104, 3.5.1.110), spontaneous (no gene).
- Nicotinamide adenine dinucleotide - reduced + Peroxyaminoacrylate -> 3-Aminoacrylate + H2O + Nicotinamide adenine dinucleotide in the cytosol. Peroxyaminoacrylate reductase, encoded by rutC.
- 3-Aminoacrylate + H2O + H+ -> Malonate semialdehyde + Ammonium in the cytosol. 3-aminoacrylate hydrolase (EC 3.5.1.-), encoded by rutD.
- H+ + Malonate semialdehyde + Nicotinamide adenine dinucleotide phosphate - reduced -> 3-Hydroxypropanoate + Nicotinamide adenine dinucleotide phosphate in the cytosol. Malonic semialdehyde reductase (EC 1.1.1.298, 1.1.1.-), encoded by rutE or ydfG.
- 5-Phospho-alpha-D-ribose 1-diphosphate + Uracil -> Diphosphate + UMP in the cytosol. Uracil phosphoribosyltransferase (EC 2.4.2.9), encoded by upp.
- H2O + UMP -> Phosphate + Uridine in the cytosol. 5'-nucleotidase (UMP) (EC 3.1.3.5), encoded by surE or yjjG.
- GTP + Uridine -> GDP + H+ + UMP in the cytosol. Uridine kinase (GTP:Uridine) (EC 2.7.1.48), encoded by udk.
- ATP + UMP <-> ADP + UDP in the cytosol. UMP kinase (EC 2.7.4.4, 2.7.4.22, 2.7.4.14), encoded by cmk or pyrH.
- ATP + Inosine -> ADP + H+ + IMP in the cytosol. Insosine kinase (EC 2.7.1.73), encoded by gsk.
- 2 ATP + H+ -> P1,P4-Bis(5'-adenosyl) tetraphosphate + Diphosphate in the cytosol. Ap4A synthetase (EC 2.7.7), encoded by lysS.
- P1,P4-Bis(5'-adenosyl) tetraphosphate + H2O -> 2 ADP + 2 H+ in the cytosol. Ap4A hydrolase (EC 3.6.1.41), encoded by apaH.
- P1,P5-Bis(5'-adenosyl) pentaphosphate + H2O -> ADP + ATP + 2 H+ in the cytosol. Ap5A hydrolase (EC 3.6.1.61), encoded by apaH.
- ATP + H2O + H+ -> ITP + Ammonium in the cytosol. ATP amine hydrolysis (spontaneous) (EC 3.5.4.17, 3.5.4.18), spontaneous (no gene).
- AMP + ITP <-> ADP + IDP in the cytosol. Adentylate kinase (ITP), encoded by adk.
- H2O + ITP -> H+ + IDP + Phosphate in the cytosol. Nucleoside-triphosphatase (ITP) (EC 3.6.1.5), encoded by rsgA or yjjX.
- H2O + ITP -> H+ + IMP + Diphosphate in the cytosol. Nucleoside triphosphate pyrophosphorylase (itp) (EC 3.6.1.8, 3.6.1.-, 3.6.1.9), encoded by yggV.
- CMP + H2O -> Cytosine + Alpha-D-Ribose 5-phosphate in the cytosol. CMP nucleosidase (EC 3.2.2.10), no gene assigned.
- Cytosine + H2O + H+ -> Ammonium + Uracil in the cytosol. Cytosine deaminase (EC 3.5.4.1), encoded by codA.
- ATP + CMP <-> ADP + CDP in the cytosol. Cytidylate kinase (CMP) (EC 2.7.4.25, 2.7.4.14), encoded by cmk.
- ATP + CDP <-> ADP + CTP in the cytosol. Nucleoside-diphosphate kinase (ATP:CDP) (EC 2.7.4.6), encoded by ndk or adk.
- CTP + H2O -> CDP + H+ + Phosphate in the cytosol. Nucleoside-triphosphatase (CTP) (EC 3.6.1.5, 3.6.1.15), encoded by rsgA.
- CDP + Reduced thioredoxin -> DCDP + H2O + Oxidized thioredoxin in the cytosol. Ribonucleoside-diphosphate reductase (CDP) (EC 1.17.4.1), encoded by ((nrdA and nrdB) and trxA) or ((nrdA and nrdB) and trxC).
- ATP + DCMP <-> ADP + DCDP in the cytosol. Cytidylate kinase (dCMP) (EC 2.7.4.13, 2.7.4.14, 2.7.4.25), encoded by cmk.
- ATP + DCDP <-> ADP + DCTP in the cytosol. Nucleoside-diphosphate kinase (ATP:dCDP) (EC 2.7.4.6), encoded by adk or ndk.
- DCTP + H2O + H+ -> DUTP + Ammonium in the cytosol. DCTP deaminase (EC 3.5.4.13), encoded by dcd.
- DUTP + H2O -> DUMP + H+ + Diphosphate in the cytosol. DUTP diphosphatase (EC 3.6.1.-, 3.6.1.23, 3.6.1.9), encoded by dut or yfaO.
- DUMP + H2O -> Deoxyuridine + Phosphate in the cytosol. 5'-nucleotidase (dUMP) (EC 3.1.3.5, 3.1.3.89), encoded by yfbR or surE or yjjG.
- ATP + Deoxyuridine -> ADP + DUMP + H+ in the cytosol. Deoxyuridine kinase (ATP:Deoxyuridine) (EC 2.7.1.145, 2.7.1.21), encoded by tdk.
- DUMP + 5,10-Methylenetetrahydrofolate -> 7,8-Dihydrofolate + DTMP in the cytosol. Thymidylate synthase (EC 2.1.1.45), encoded by thyA.
- ATP + DTMP <-> ADP + DTDP in the cytosol. DTMP kinase (EC 2.7.4.13, 2.7.4.12, 2.7.4.9), encoded by tmk.
- ATP + DTDP <-> ADP + DTTP in the cytosol. Nucleoside-diphosphate kinase (ATP:dTDP) (EC 2.7.4.6), encoded by adk or ndk.
- DTTP + H2O -> DTMP + H+ + Diphosphate in the cytosol. Nucleoside triphosphate pyrophosphorylase (dttp) (EC 3.6.1.19, 3.6.1.9), encoded by mazG or yfaO.
- DTMP + H2O -> Phosphate + Thymidine in the cytosol. 5'-nucleotidase (dTMP) (EC 3.1.3.35, 3.1.3.89, 3.1.3.5), encoded by yfbR or surE or yjjG.
- ATP + Thymidine -> ADP + DTMP + H+ in the cytosol. Thymidine kinase (ATP:thymidine) (EC 2.7.1.145, 2.7.1.21), encoded by tdk.
- ATP + DUMP <-> ADP + DUDP in the cytosol. Uridylate kinase (dUMP) (EC 2.7.4.13, 2.7.4.4, 2.7.4.9), encoded by pyrH.
- ATP + DUDP <-> ADP + DUTP in the cytosol. Nucleoside-diphosphate kinase (ATP:dUDP) (EC 2.7.4.6), encoded by ndk or adk.
- DCTP + H2O -> DCMP + H+ + Diphosphate in the cytosol. Nucleoside triphosphate pyrophosphorylase (dctp) (EC 3.6.1.9, 3.6.1.12, 3.6.1.65), encoded by mazG or yfaO or nudG.
- DCMP + H2O -> Deoxycytidine + Phosphate in the cytosol. 5'-nucleotidase (dCMP) (EC 3.1.3.5, 3.1.3.89), encoded by surE or yfbR.
- Deoxycytidine + H2O + H+ -> Deoxyuridine + Ammonium in the cytosol. Deoxycytidine deaminase (EC 3.5.4.5), encoded by cdd.
- CDP + Glutaredoxin (reduced) -> DCDP + Glutaredoxin (oxidized) + H2O in the cytosol. Ribonucleoside-diphosphate reductase (CDP) (glutaredoxin), encoded by (grxA and (nrdE and nrdF)) or (grxC and (nrdE and nrdF)) or (ydhD and (nrdE and nrdF)) or (grxB and (nrdE and nrdF)).
- CTP + H2O -> CMP + H+ + Diphosphate in the cytosol. Nucleoside triphosphate pyrophosphorylase (ctp) (EC 3.6.1.8, 3.6.1.9, 3.6.1.65), encoded by nudG or mazG.
- CTP + 2 Flavodoxin reduced + 2 H+ -> DCTP + 2 Flavodoxin semi oxidized + H2O in the cytosol. Ribonucleoside-triphosphate reductase (CTP) (flavodoxin), encoded by (fldA and fpr and nrdD and nrdG) or (fldB and fpr and nrdD and nrdG) or (fldA and nrdD) or (fldB and nrdD).
- P1,P4-Bis(5'-guanosyl) tetraphosphate + H2O -> 2 GDP + 2 H+ in the cytosol. Gp4G hydrolase, encoded by apaH.
- GTP + H2O + H+ -> Ammonium + XTP in the cytosol. GTP amine hydrolysis (spontaneous), spontaneous (no gene).
- H2O + XTP -> H+ + Phosphate + XDP in the cytosol. Nucleoside-triphosphatase (XTP) (EC 3.6.1), encoded by yjjX.
- H2O + XTP -> H+ + Diphosphate + Xanthosine 5'-phosphate in the cytosol. Nucleoside triphosphate pyrophosphorylase (xtp) (EC 3.6.1.66, 3.6.1.-), encoded by yggV.
- GTP -> 3',5'-Cyclic GMP + Diphosphate in the cytosol. Guanylate cyclase (EC 4.6.1.2, 4.6.1.1), no gene assigned.
- 3',5'-Cyclic GMP + H2O -> GMP + H+ in the cytosol. 3',5'-cyclic-nucleotide phosphodiesterase (EC 3.1.4.35, 3.1.4.17), encoded by dos.
- ATP + H+ + Nicotinate D-ribonucleotide <-> Deamino-NAD+ + Diphosphate in the cytosol. Nicotinate-nucleotide adenylyltransferase (EC 2.7.7.18, 2.7.7.1), encoded by nadD.
- ATP + GDP <-> ADP + GTP in the cytosol. Nucleoside-diphosphate kinase (ATP:GDP) (EC 2.7.4.6), encoded by adk or ndk.
- ATP + UDP <-> ADP + UTP in the cytosol. Nucleoside-diphosphate kinase (ATP:UDP) (EC 2.7.4.6), encoded by adk or ndk.
- H2O + UTP -> H+ + Diphosphate + UMP in the cytosol. Nucleoside triphosphate pyrophosphorylase (utp) (EC 3.6.1.8, 3.6.1.9), encoded by mazG.
- 2 Flavodoxin reduced + 2 H+ + UTP -> DUTP + 2 Flavodoxin semi oxidized + H2O in the cytosol. Ribonucleoside-triphosphate reductase (UTP) (flavodoxin), encoded by (fldA and fpr and nrdD and nrdG) or (fldB and fpr and nrdD and nrdG) or (fldA and nrdD) or (fldB and nrdD).
- CMP + H2O -> Cytidine + Phosphate in the periplasm. 5'-nucleotidase (CMP) (EC 3.1.3.5, 3.1.3.91), encoded by ushA or aphA.
- DTMP + H2O -> Phosphate + Thymidine in the periplasm. 5'-nucleotidase (dTMP) (EC 3.1.3.35, 3.1.3.89, 3.1.3.5), encoded by ushA or aphA.
- DAMP + H2O -> Deoxyadenosine + Phosphate in the periplasm. 5'-nucleotidase (dAMP) (EC 3.1.3.5, 3.1.3.89), encoded by ushA or aphA.
- AMP + H2O -> Adenosine + Phosphate in the cytosol. 5'-nucleotidase (AMP) (EC 3.1.3.5), encoded by surE.
- Adenosine + H2O + H+ -> Inosine + Ammonium in the cytosol. Adenosine deaminase (EC 3.5.4.4), encoded by add.
- Adenosine + ATP -> ADP + AMP + H+ in the cytosol. Adenosine kinase (EC 2.7.1.74, 2.7.1.20), encoded by adk.
- AMP + H2O -> Adenosine + Phosphate in the periplasm. 5'-nucleotidase (AMP) (EC 3.1.3.5), encoded by ushA or aphA.
- DGMP + H2O -> Deoxyguanosine + Phosphate in the periplasm. 5'-nucleotidase (dGMP) (EC 3.1.3.5, 3.1.3.89), encoded by ushA or aphA.
- GMP + H2O -> Guanosine + Phosphate in the periplasm. 5'-nucleotidase (GMP) (EC 3.1.3.5), encoded by ushA or aphA.
- GTP + H2O -> GDP + H+ + Phosphate in the cytosol. Nucleoside-triphosphatase (GTP) (EC 3.6.1.5, 3.6.5.5, 3.6.1.15, 3.6.5.3, 3.6.5.1, 3.6.5.2, 3.6.5.6, 3.6.5.4), encoded by rsgA.
- H2O + Xanthosine 5'-phosphate -> Phosphate + Xanthosine in the periplasm. 5'-nucleotidase (XMP) (EC 3.1.3.5), encoded by ushA or aphA.
- GTP + H2O -> GDP + H+ + Phosphate in the periplasm. Nucleoside-triphosphatase (GTP) (periplasm) (EC 3.6.1.5, 3.6.5.5, 3.6.1.15, 3.6.5.3, 3.6.5.1, 3.6.5.2, 3.6.5.6, 3.6.5.4), encoded by appA.
- H2O + IMP -> Inosine + Phosphate in the periplasm. 5'-nucleotidase (IMP) (EC 3.1.3.5, 3.1.3.99), encoded by ushA or aphA.
- DIMP C10H12N4O7P + H2O -> Deoxyinosine + Phosphate in the periplasm. 5'-nucleotidase (dIMP) (periplasm), encoded by ushA or aphA.
- DUMP + H2O -> Deoxyuridine + Phosphate in the periplasm. 5'-nucleotidase (dUMP) (EC 3.1.3.5, 3.1.3.89), encoded by ushA or aphA.
- GTP + H2O -> GMP + H+ + Diphosphate in the cytosol. Nucleoside triphosphate pyrophosphorylase (gtp) (EC 3.6.1.8, 3.6.1.-, 3.6.1.9), encoded by mutT or mazG.
- H2O + UMP -> Phosphate + Uridine in the periplasm. 5'-nucleotidase (UMP) (EC 3.1.3.5), encoded by ushA or aphA.
- ATP + H2O -> AMP + H+ + Diphosphate in the cytosol. Nucleoside triphosphate pyrophosphorylase (atp) (EC 3.6.1.8, 3.6.1.9), encoded by mazG.
- DCMP + H2O -> Deoxycytidine + Phosphate in the periplasm. 5'-nucleotidase (dCMP) (EC 3.1.3.5, 3.1.3.89), encoded by ushA or aphA.
- CMP + H2O -> Cytidine + Phosphate in the cytosol. 5'-nucleotidase (CMP) (EC 3.1.3.5, 3.1.3.91), encoded by surE.
- Cytidine + H2O + H+ -> Ammonium + Uridine in the cytosol. Cytidine deaminase (EC 3.5.4.5), encoded by cdd.
- Cytidine + GTP -> CMP + GDP + H+ in the cytosol. Cytidine kinase (GTP) (EC 2.7.1.48, 2.7.1.213), encoded by udk.
- GTP + H2O -> Guanosine + Inorganic triphosphate in the cytosol. Nucleoside triphosphate tripolyhydrolase, encoded by dgt.
- ADP + Reduced thioredoxin -> DADP + H2O + Oxidized thioredoxin in the cytosol. Ribonucleoside-diphosphate reductase (ADP) (EC 1.17.4.1), encoded by ((nrdA and nrdB) and trxC) or ((nrdA and nrdB) and trxA).
- ATP + DAMP <-> ADP + DADP in the cytosol. Deoxyadenylate kinase (EC 2.7.4.11, 2.7.4.13, 2.7.4.3), encoded by adk.
- ATP + DADP <-> ADP + DATP in the cytosol. Nucleoside-diphosphate kinase (ATP:dADP) (EC 2.7.4.6), encoded by adk or ndk.
- DATP + H2O + H+ -> DITP(4-) + Ammonium in the cytosol. DATP amine hydrolysis (spontaneous), spontaneous (no gene).
- DITP(4-) + H2O -> DIDP; 2'-deoxyinosine-5'-diphosphate(3-) + H+ + Phosphate in the cytosol. Nucleoside-triphosphatase (dITP), encoded by yjjX.
- DITP(4-) + H2O -> DIMP C10H12N4O7P + H+ + Diphosphate in the cytosol. Nucleoside triphosphate pyrophosphorylase (ditp) (EC 3.6.1.66, 3.6.1.-), encoded by yggV.
- DIMP C10H12N4O7P + H2O -> Deoxyinosine + Phosphate in the cytosol. 5'-nucleotidase (dIMP), encoded by yfbR or surE.
- DATP + H2O -> DAMP + H+ + Diphosphate in the cytosol. Nucleoside triphosphate pyrophosphorylase (datp) (EC 3.6.1.19, 3.6.1.9), encoded by mazG or nudB.
- DAMP + H2O -> Deoxyadenosine + Phosphate in the cytosol. 5'-nucleotidase (dAMP) (EC 3.1.3.5, 3.1.3.89), encoded by yfbR or surE.
- Deoxyadenosine + H2O + H+ -> Deoxyinosine + Ammonium in the cytosol. Deoxyadenosine deaminase (EC 3.5.4.4), encoded by add.
- ADP + Glutaredoxin (reduced) -> DADP + Glutaredoxin (oxidized) + H2O in the cytosol. Ribonucleoside-diphosphate reductase (ADP) (glutaredoxin), encoded by (grxB and (nrdE and nrdF)) or (grxC and (nrdE and nrdF)) or (ydhD and (nrdE and nrdF)) or (grxA and (nrdE and nrdF)).
- GDP + Reduced thioredoxin -> DGDP + H2O + Oxidized thioredoxin in the cytosol. Ribonucleoside-diphosphate reductase (GDP) (EC 1.17.4.1), encoded by ((nrdA and nrdB) and trxA) or ((nrdA and nrdB) and trxC).
- ATP + DGMP <-> ADP + DGDP in the cytosol. Deoxyguanylate kinase (dGMP:ATP) (EC 2.7.4.13, 2.7.4.12, 2.7.4.8), encoded by gmk.
- ATP + DGDP <-> ADP + DGTP in the cytosol. Nucleoside-diphosphate kinase (ATP:dGDP) (EC 2.7.4.6), encoded by adk or ndk.
- DGTP + H2O -> DGMP + H+ + Diphosphate in the cytosol. Nucleoside triphosphate pyrophosphorylase (dgtp) (EC 3.6.1.-, 3.6.1.19, 3.6.1.9), encoded by mutT or mazG.
- DGMP + H2O -> Deoxyguanosine + Phosphate in the cytosol. 5'-nucleotidase (dGMP) (EC 3.1.3.5, 3.1.3.89), encoded by yfbR or surE.
- DGTP + H2O -> Deoxyguanosine + Inorganic triphosphate in the cytosol. Nucleoside triphosphate tripolyhydrolase (EC 3.1.5.1), encoded by dgt.
- GDP + Glutaredoxin (reduced) -> DGDP + Glutaredoxin (oxidized) + H2O in the cytosol. Ribonucleoside-diphosphate reductase (GDP) (glutaredoxin), encoded by (grxA and (nrdE and nrdF)) or (grxC and (nrdE and nrdF)) or (grxB and (nrdE and nrdF)) or (ydhD and (nrdE and nrdF)).
- Reduced thioredoxin + UDP -> DUDP + H2O + Oxidized thioredoxin in the cytosol. Ribonucleoside-diphosphate reductase (UDP) (EC 1.17.4.1), encoded by ((nrdA and nrdB) and trxA) or ((nrdA and nrdB) and trxC).
- Glutaredoxin (reduced) + UDP -> DUDP + Glutaredoxin (oxidized) + H2O in the cytosol. Ribonucleoside-diphosphate reductase (UDP) (glutaredoxin), encoded by (grxA and (nrdE and nrdF)) or (grxB and (nrdE and nrdF)) or (grxC and (nrdE and nrdF)) or (ydhD and (nrdE and nrdF)).
- ATP + 2 Flavodoxin reduced + 2 H+ -> DATP + 2 Flavodoxin semi oxidized + H2O in the cytosol. Ribonucleoside-triphosphate reductase (ATP) (flavodoxin), encoded by (fldA and fpr and nrdD and nrdG) or (fldB and fpr and nrdD and nrdG) or (fldA and nrdD) or (fldB and nrdD).
- 2 Flavodoxin reduced + GTP + 2 H+ -> DGTP + 2 Flavodoxin semi oxidized + H2O in the cytosol. Ribonucleoside-triphosphate reductase (GTP) (flavodoxin), encoded by (fldA and fpr and nrdD and nrdG) or (fldB and fpr and nrdD and nrdG) or (fldA and nrdD) or (fldB and nrdD).